Regulon: GlnL regulon
Species: Bacillus halodurans C-125
Database: RegPrecise 3
Biological process: Aspartate utilization; Glutamine utilization
Effector: GlnK, sensor histidine kinase (glutamine)
Regulator family: GlnL
Regulator locus tag: BH2715
Regulog: GlnL - Bacillales
Regulator type: Transcription factor
Regulation mode: activator
Size: 2 genes in 1 operons
Method: comparative genomics reconstruction; positions are relative to the first gene's start codon

Regulated operons:
Operon glsA1-gudB
  Site: TTCTGT-(4)-TTCTGT at -77 (score 6.6)
  glsA1 (BH2717): Glutaminase (EC 3.5.1.2)
  gudB (BH2718): NAD-specific glutamate dehydrogenase (EC 1.4.1.2)
